Pathway figure: Hijacking of the Host’s Immune Surveillance Radars by Burkholderia pseudomallei
Paper: Hijacking of the Host’s Immune Surveillance Radars by Burkholderia pseudomallei . Vanitha Mariappan, et al. Front Immunol. 2021;12:718719. PMC8384953, F1
Text mining of the figure suggests these Homo sapiens genes: PIGS, MBOAT4, NOS2, ISYNA1, IRF6, NOD2

Caption: B. pseudomallei is diffused from the external reservoir to respiratory epithelial cells where the initial attachment initiates possibly through capsule and type IV pili. Upon invasion of epithelial cells, the T3SS-3 effectors promote in vacuolar evade and intracellular motility via BimA-mediated actin polymerization. Subsequent to phagocytosis, B. pseudomallei exits the phagosome and enters the host cytoplasm to replicates. This eventually causes the host cell death through initiation of apoptosis. The B. pseudomallei LPS regulates IFN secretion, which down-regulates iNOS expression and NO production. Also, B. pseudomallei influence the regulation of suppressor of cytokine signalling and cytokine-inducible Src homology 2-containing proteins that obstruct the JAK–STAT signalling pathway and iNOS activation.
